pyrazolanthrone
Gallus gallus, Comparative Toxicogenomics Database, MeSH C432165

Interactions in context:
- pyrazolanthrone inhibits the reaction [FSL-1 lipoprotein, synthetic results in increased expression of TLR1 mRNA] (PMID 23405061)
- pyrazolanthrone inhibits the reaction [Lipopolysaccharides results in increased expression of TLR1 mRNA] (PMID 23405061)
- [CPG-oligonucleotide co-treated with pyrazolanthrone] results in increased expression of TLR21 mRNA (PMID 23405061)
- [Lipopolysaccharides co-treated with pyrazolanthrone] results in increased expression of TLR21 mRNA (PMID 23405061)
- [Lipopolysaccharides co-treated with pyrazolanthrone] results in increased expression of TLR3 mRNA (PMID 23405061)
- [Lipopolysaccharides co-treated with pyrazolanthrone] results in increased expression of TLR4 mRNA (PMID 23405061)
- [pyrazolanthrone co-treated with Pam(3)CSK(4) peptide] results in increased expression of TLR6 mRNA (PMID 23405061)
- [Lipopolysaccharides co-treated with pyrazolanthrone] results in increased expression of TLR7 mRNA (PMID 23405061)
